Ribosyldihydronicotinamide dehydrogenase [quinone] (gene NQO2, UniProt P16083, HMDBP00138, locus 6p25.2); also called NRH dehydrogenase [quinone] 2, NRH:quinone oxidoreductase 2, QR2, Quinone reductase 2

Organism: Homo sapiens
EC: 1.10.5.1
Location: Cytoplasm
General function: Involved in electron carrier activity
Specific function: The enzyme apparently serves as a quinone reductase in connection with conjugation reactions of hydroquinones involved in detoxification pathways as well as in biosynthetic processes such as the vitamin K-dependent gamma-carboxylation of glutamate residues in prothrombin synthesis.
Domains: Flavodoxin_2 (PF02525)

Reactions
1-(beta-D-Ribofuranosyl)-1,4-dihydronicotinamide + a quinone = 1-(beta-D-ribofuranosyl)nicotinamide + a hydroquinone (experimental data)

Associated metabolites
FAD; NAD; Nicotinamide riboside; Menadione (PMID 12351651, 15078100, 10433694, 16765324, 15733542); Quinone; Hydroquinone; 1-(beta-D-Ribofuranosyl)-1,4-dihydronicotinamide; Melatonin (PMID 19463840); Primaquine (PMID 12435804)

Gene Ontology
Cellular component: nucleus; cytoplasm
Function: coenzyme binding; catalytic activity; binding; cofactor binding; oxidoreductase activity; electron carrier activity
Molecular function: NADPH dehydrogenase (quinone) activity; dihydronicotinamide riboside quinone reductase activity; metal ion binding; electron carrier activity

References
PMID 14574404, PMID 14702039, PMID 15489334, PMID 18691976, PMID 19369195, PMID 1691923, PMID 8182056, PMID 9367528, PMID 9050836, PMID 15078100, PMID 10433694, PMID 15350128, PMID 16129418, PMID 18254726, PMID 18579530, PMID 19236722